An enzyme

## Reaction
* UDP-alpha-D-glucose + (R)-3-(phenyl)lactate = UDP + (R)-(phenyl)lactyl-beta-D-glucose

## Reactions in KEGG
* Phenyllactate + UDP-glucose <=> Phenyllactylglucose + UDP (R12916)

## Substrates
* UDP-alpha-D-glucose; (R)-3-(phenyl)lactate

## Products
* UDP; (R)-(phenyl)lactyl-beta-D-glucose

## Pathways
* Tropane, piperidine and pyridine alkaloid biosynthesis (map00960)
* Biosynthesis of secondary metabolites (map01110)

The enzyme described above: phenyllactate glucosyltransferase
EC 2.4.1.399
Class: Transferases > Glycosyltransferases > Hexosyltransferases
Systematic name: UDP-alpha-D-glucose:(R)-3-(phenyl)lactate O-beta-D-glucosyltransferase
Also called: UGT1

## Comment
* Isolated from the plant Atropa belladonna (deadly nightshade). Involved in the biosynthesis of littorine

## Orthologs
* phenyllactate glucosyltransferase (UGT1, K25582)

## History
* EC 2.4.1.399 created 2025

## References
* Qiu F et al. Functional genomics analysis reveals two novel genes required for littorine biosynthesis. New Phytol 225:1906-1914 (2020) PMID:31705812
